CHRM3: pathway-derived functional interactions
Reactome functional interaction network. Organism: Homo sapiens.

CHRM3 acts on [catalysis] PKN1, PKN2, PKN3, PRKCA, PRKCB, PRKCD, PRKCE, PRKCG, PRKCH, PRKCI, PRKCQ, PRKCZ.
CHRM3 is acted on by [catalysis, shared input] CYSLTR1, CYSLTR2.
CHRM3 is acted on by [expression control] TFAP2A.
CHRM3 is functionally linked, without direction, to [same complex, shared input] GNA11, GNA14, GNA15, GNAQ, GNB1, GNG10, GNG12, GNG13, GNG2, GNG3, GNG4, GNG5, GNG7, GNG8, GNGT1, GNGT2.